1,2-dioctadecanoyl-sn-glycero-3-phosphocholine + 1-hexadecanoyl-sn-glycero-3-phosphocholine = 1-hexadecanoyl-2-octadecanoyl-sn-glycero-3-phosphocholine + 1-octadecanoyl-sn-glycero-3-phosphocholine
Rhea reaction RHEA:43812

Participants:
- 1,2-dioctadecanoyl-sn-glycero-3-phosphocholine [1,2-distearoyl-sn-glycero-3-phosphocholine]: CHEBI:83718; formula C44H88NO8P, charge 0; SMILES CCCCCCCCCCCCCCCCCC(=O)OC[C@H](COP(=O)([O-])OCC[N+](C)(C)C)OC(=O)CCCCCCCCCCCCCCCCC
- 1-hexadecanoyl-sn-glycero-3-phosphocholine: CHEBI:72998; formula C24H50NO7P, charge 0; SMILES CCCCCCCCCCCCCCCC(=O)OC[C@@H](O)COP(=O)([O-])OCC[N+](C)(C)C
- 1-hexadecanoyl-2-octadecanoyl-sn-glycero-3-phosphocholine: CHEBI:73000; formula C42H84NO8P, charge 0; SMILES CCCCCCCCCCCCCCCCCC(=O)O[C@H](COC(=O)CCCCCCCCCCCCCCC)COP(=O)([O-])OCC[N+](C)(C)C
- 1-octadecanoyl-sn-glycero-3-phosphocholine [1-stearoyl-sn-glycero-3-phosphocholine]: CHEBI:73858; formula C26H54NO7P, charge 0; SMILES CCCCCCCCCCCCCCCCCC(=O)OC[C@@H](O)COP(=O)([O-])OCC[N+](C)(C)C
Reaction SMILES (left to right): CCCCCCCCCCCCCCCCCC(=O)OC[C@H](COP(=O)([O-])OCC[N+](C)(C)C)OC(=O)CCCCCCCCCCCCCCCCC.CCCCCCCCCCCCCCCC(=O)OC[C@@H](O)COP(=O)([O-])OCC[N+](C)(C)C>>[H][C@@](COC(=O)CCCCCCCCCCCCCCC)(COP(=O)([O-])OCC[N+](C)(C)C)OC(=O)CCCCCCCCCCCCCCCCC.CCCCCCCCCCCCCCCCCC(=O)OC[C@@H](O)COP(=O)([O-])OCC[N+](C)(C)C
Status: approved, chemically balanced.

Enzymes curated in Swiss-Prot (1 proteins, 1 organisms):
- Drosophila melanogaster (Fruit fly): Taz, Tafazzin (Q9V6G5; physiological direction left-to-right and right-to-left; experimental; PMID:19416660)

Literature: PMID:19416660
